BE-24566B, zunyimycin A biosynthetic gene cluster from Streptomyces sp. FJS31-2 (MIBiG BGC0001366)

Organism: Streptomyces sp. FJS31-2 (NCBI taxon 1840610)
Biosynthetic class: PKS
Locus: KU243130.1
Annotation: completeness unknown, quality questionable.

Compounds
- BE-24566B: C27H24O7, 460.1522 Da; SMILES CC1=CC(O)=CC2=C1C1OC(C)(CC3=C1C(O)=C1C(=O)C4=C(C=C(O)C=C4O)C(C)(C)C1=C3)O2; bioactivity: antifungal; database ids npatlas:NPA01814, pubchem:9868865
- zunyimycin A: C27H22Cl2O7, 528.0743 Da; SMILES CC1=CC(O)=C(Cl)C2=C1C1OC(C)(CC3=C1C(O)=C1C(=O)C4=C(C(Cl)=C(O)C=C4O)C(C)(C)C1=C3)O2; bioactivity: antifungal

Genes, in cluster order
- ctg1_orf1 (88 aa, + strand)
- ctg1_orf2 (603 aa, + strand). predicted role: regulatory
- ctg1_orf3 (14 aa, + strand)
- ctg1_orf4 (490 aa, + strand). predicted role: transport
- ctg1_orf5 (227 aa, + strand)
- ctg1_orf6 (141 aa, + strand)
- ctg1_orf7 (421 aa, + strand). predicted role: biosynthetic; domain order PKS_KS(Iterative-KS)
- ctg1_orf8 (426 aa, + strand). predicted role: biosynthetic; domain order PKS_KS(Iterative-KS)
- ctg1_orf9 (85 aa, + strand). predicted role: biosynthetic, additional; domain order ACP
- ctg1_orf10 (167 aa, + strand). predicted role: biosynthetic, additional; domain order Polyketide_cyc2
- ctg1_orf11 (113 aa, + strand). predicted role: biosynthetic, additional
- ctg1_orf12 (436 aa, + strand). predicted role: biosynthetic, additional; domains Pyr_redox_2, DAO, Trp_halogenase
- ctg1_orf13 (157 aa, + strand)
- ctg1_orf14 (343 aa, + strand). predicted role: biosynthetic, additional
- ctg1_orf15 (486 aa, + strand)
- ctg1_orf16 (349 aa, + strand)

References: PMID 27248985